Pathway figure: Striped view of multiple data types
Paper: GenMAPP 2: new features and resources for pathway analysis. Nathan Salomonis, et al. BMC Bioinformatics. 2007;8:217-217. PMC1924866, Figure 6
Possible Homo sapiens genes, matched automatically to the figure's text: HRH1, ADRA1A, ADRA1B, HRH2, ADRA2A, ADRA2B, ADRA2C, ADRB1, ADRB2, ADRB3, FBP1, DGAT1, HMGCR, LDLR, SCARB1, LRP1, LIPC, LPL, APOE, APOC2, CETP, APOC1, APC, PON2, PON3

Caption: Striped view of multiple data types. (A) Transcription and splicing data, collected on whole-genome exon tiling microarrays (see supplemental methods), are represented by stripes of color on a functionally organized list of monoamine G-protein-coupled receptors. Transcriptional changes for 11 different human tissues are displayed as the center color of the gene box, and splicing for the gene across all tissues is displayed as the rim color. (B) In the context of glycolysis and gluconeogenesis, mRNA and protein levels change in response to carbon source perturbation in Saccharomyces cerevisiae growing on galactose or ethanol. The color on the left side of the gene box illustrates mRNA changes; the color on the right indicates corresponding protein-level changes. (C) A variety of SNP parameters can be viewed simultaneously using the striped view. SNP distribution (dbSNP ), structure-based functional predictions (LS-SNP ), and myocardial infarction (MI) association data are combined to asses the coverage of the SNP panel over a pathway depicting the role of statin drugs. To view the complete versions of these MAPPs with live backpages see Supplemental Data.
